Pathway figure: Functional roles of protein acetylation in cellular regulation and disease progression
Paper: Unveiling the hidden regulators: how post-translational modifications influence the progression and treatment of hepatocellular carcinoma. Shuaiyong Qi, et al. Front Oncol. 2026 Feb 25;16(NA). PMC12975436, F4
Automatic matches of the figure's words to Homo sapiens gene names (unchecked): AFP, SIRT2, PHGDH, PTEN, STAT3

Caption: Functional roles of protein acetylation in cellular regulation and disease progression. In HCC, the equilibrium between acetylation (mediated by KATs such as CBP) and deacetylation (catalyzed by KDACs including SIRT1/SIRT2) is tilted toward hypoacetylation, largely due to KDAC overexpression. This imbalance promotes tumor progression through several key pathways (1): AFP acetylation at specific lysine residues enhances its stability, facilitates interaction with PTEN and caspase−3, and activates the PI3K/AKT axis, thereby driving proliferation, migration, and invasion (2); GαS acetylation triggers its cytoplasmic translocation and activates STAT3 signaling, which promotes cell migration; and (3) broad hypoacetylation of metabolic enzymes such as PHGDH—linked to SIRT2 overexpression—reprograms metabolism to sustain tumor growth. Together, these dysregulated acetylation events foster malignant phenotypes including sustained proliferation, invasion, metabolic adaptation, therapy resistance, and poor prognosis, underscoring protein acetylation as a central regulatory layer and a promising source of therapeutic targets in HCC
